TNFAIP8L2 (Homo sapiens): relations recorded in Comparative Toxicogenomics Database

TNFAIP8L2 is affected by benzo[a]pyrene [PMID 27901495]; diuron [PMID 35967413]; lipopolysaccharide [PMID 31059760]; nickel atom [PMID 23195993, 24768652, 25583101]; paracetamol [PMID 26690555, 31059760].